Candidate Homo sapiens genes, from OCR of the figure and alias matching: CECR, TRA, ENO1, PRAL

Caption: A: IL-8 signaling; B: antigen presentation pathway; C: OX40 signaling pathway; D: TREM1 signaling; E: picture legends. Purple circle: the same genes involved in the commonly shared pathways in RA and CAD.
Paper: The Shared Crosstalk of Multiple Pathways Involved in the Inflammation between Rheumatoid Arthritis and Coronary Artery Disease Based on a Digital Gene Expression Profile. Xuyan Niu, et al. PLoS One. 2014;9(12):e113659. PMC4267808, F4
Pathway figure: The Shared Crosstalk of Multiple Pathways Involved in the Inflammation between Rheumatoid Arthritis and Coronary Artery Disease Based on a Digital Gene Expression Profile
